# USP33
Organism: Homo sapiens
Identifier: Q8TEY7
Protein name: Ubiquitin carboxyl-terminal hydrolase 33

Regulation collected from pathway and interaction resources:
- CUL2+ELOB+ELOC+RBX1+VHL complex inhibits USP33 [SIGNOR; PMID 11739384, 12056827]
- hsa-miR-206 targets the mRNA of USP33 [miRTarBase; PMID 33718387]
- Binding partners, no direction known: ARRB2 [BioGRID, HINT, Lit-BM-17; PMID 19424180, 27835898, 19363159, 24377933]; DDX56 [HPRD, SPIKE; PMID 16169070]; DIO2 [HINT, HPRD, Lit-BM-17; PMID 12865408, 17452445, 24196352]; EIF6 [HPRD, SPIKE; PMID 16169070]; ELOC [HPRD, SPIKE; PMID 11739384, 16189514]; SELENBP1 [IntAct, Lit-BM-17; PMID 19118533]; VHL [HINT, HPRD, Lit-BM-17; PMID 11739384, 19706539]

Intercellular roles and location: intracellular, receptor